MNXR129544: omega-amidase

Reaction: ethanol (MNXM1108092) + N-Methyl-succinamate (MNXM163862) = 4-Ethoxy-4-oxobutanoic acid (MNXM151146) + methylamine (MNXM255)
Not balanced or not checked.
Compounds:
- ethanol (MNXM1108092; chebi:16236), C2H6O, charge 0, SMILES CCO
- N-Methyl-succinamate (MNXM163862; sabiorkM:25067)
- 4-Ethoxy-4-oxobutanoic acid (MNXM151146; chebi:88827), C6H10O4, charge 0, SMILES CCOC(=O)CCC(=O)O
- methylamine (MNXM255; chebi:59338), CH6N, charge 1, SMILES [H]C([H])([H])[N+]([H])([H])[H]
EC numbers: 3.5.1.3 (omega-amidase)

The same reaction in each source database:
- SABIO-RK 10236: Methylamine + Ethylsuccinate = Ethanol + N-Methyl-succinamate
